Organism: Homo sapiens

Steps (the source gives no order):

Step 1: NP binds vRNA
Reaction: vRNA (genomic) + 24 NP => vRNA (Genomic):NP Complex
Takes place in: nucleoplasm
Viral genomic RNA (vRNA) and complementary RNA (cRNA) are likely bound by the influenza nucleoprotein (NP) immediately upon synthesis. Although two nuclear localization signals have been mapped in the NP, an unconventional N-terminal NLS and a bipartite NLS within amino acids 198-216 (Wang, 1997; Neumann, 1997; Ozawa, 2007), the crystal structure of the NP suggests that only the unconventional NLS is exposed and can be used as a functional NLS (Ye, 2006). This unconvenetional NLS interacts with importins alpha-1 and -2 (Cros et al., 2005; Wang et al., 1997; Buolo et al., 2006). The three-dimensional structure of NP has revealed that NP molecules associate as a trimer, interacting through beta-sheets b5, b6, and b7 in the C-terminal domain of the protein; the viral RNA likely wraps around the outside of the complex (Ye, 2006).
Where:
  vRNA (genomic) = any of Genomic RNA Segment 1 (Unknown), Genomic RNA Segment 2 (Unknown), Genomic RNA Segment 3 (Unknown), Genomic RNA Segment 4 (Unknown), Genomic RNA Segment 5 (Unknown), Genomic RNA Segment 6 (Unknown), Genomic RNA Segment 7 (Unknown), Genomic RNA Segment 8 (NS)
  vRNA (Genomic):NP Complex = complex of vRNA (genomic), 24 NP
Evidence (PubMed): 17050598, 9032315, 17151603, 15702989, 9371635, 17081640
Follows, from another pathway: Release of the RNP into the host cell nucleus
Leads on, in another pathway, to: Assembly of an Active Transcription Complex

Step 2: Viral Polymerase Assembly
Reaction: PA + PB2 + PB1 => Viral Polymerase
Takes place in: nucleoplasm
Positive regulators: IPO5 | HSP90AA1(2-732) [cytosol]
The mature ternary influenza viral polymerase complex consists of PB1, PB2, and PA. The N-terminus of PB1 (residues 1-48) interacts with PB2, and amino acids 506-659 in PB1 interact with the PA subunit (Gonzalez, 1996; Perez, 2001). Although monomeric PB1, PB2 and PA, as well as PB1-PB2 and PB1-PA dimers are likely to exist in infected cells, it is believed that most of the polymerase proteins are assembled into the trimeric PB1-PB2-PA complex (Detjen, 1987). Newly synthesized subunits of the polymerase are imported into the nucleus through nuclear localization signals (NLS), which interact with cellular importin family proteins (Jones, 1986; Buolo, 2006). Importin beta-3 (Ran binding protein 5) facilitates nuclear import of PB1 and a PB1-PA dimer (Deng, 2006); coexpression of PA with PB1 was shown to enhance the import of PB1 (Fodor, 2004). A PB1-PB2 dimer has been found to interact with the molecular chaperone heat shock protein 90 (HSP90) to facilitate import (Naito, 2007). The three subunits assembled in the nucleus form a mature ternary polymerase complex that binds viral vRNA or cRNA (Jones, 1986; Buolo, 2006).
Where:
  Viral Polymerase = complex of PA, PB2, PB1
Evidence (PubMed): 17121807, 11483758, 3783823, 8948635, 17005651, 3023071, 15308710, 17081640
Follows, from another pathway: Release of the RNP into the host cell nucleus
Leads on, in another pathway, to: Assembly of an Active Transcription Complex

Participating genes (2): HSP90AA1, IPO5
Influenza A virus genes: NS, Unknown
Influenza A virus (A/Puerto Rico/8/1934(H1N1)) genes: NP, PA, PB1, PB2

Name of the pathway: vRNP Assembly
Reactome R-HSA-192905

Parent pathway: Influenza Viral RNA Transcription and Replication

For each of eight gene segments, a viral ribonucleoprotein (vRNP), containing a viral negative-sense RNA (vRNA) segment complexed with nucleoprotein (NP) and the trimeric influenza polymerase (PB1, PB2, and PA), is assembled in the nucleus (Braam, 1983; Jones, 1986; Cros, 2003; reviewed in Buolo, 2006). The vRNP functions in three modes (reviewed in Mikulasova, 2000; Neumann, 2004): (1) transcription, which synthesizes viral messenger RNA from the vRNA template using as primers 5' ends of cellular mRNAs containing the cap; (2) replication, which produces positive-sense complementary RNA (cRNA) and subsequently vRNA, both complexed with NP and the trimeric polymerase; or (3), the vRNP is exported from the nucleus into the cytoplasm and is incorporated into assembling virions at the plasma membrane.
Evidence (PubMed): 6616622, 11252672, 12921991, 15298169, 3023071, 17081640